MNXR99406: Fatty acid synthase n C181

Reaction: hexadecanoate (MNXM108) + malonyl-CoA (MNXM1106093) + 4 H(+) (MNXM1) + O2 (MNXM735438) + 3 NADPH (MNXM738702) = (9Z)-octadecenoate (MNXM1364393) + CO2 (MNXM13) + 3 NADP(+) (MNXM5) + CoA (MNXM727276) + 3 H2O (WATER)
Mass and charge balanced.

The same reaction in each source database:
- BiGG FAS181 (Fatty acid synthase n C181): CO2 CO2 + Coenzyme A + 3 H2O H2O + 3 Nicotinamide adenine dinucleotide phosphate + Octadecenoate (n-C18:1) = 4 H+ + Hexadecanoate (n-C16:0) + Malonyl CoA C24H33N7O19P3S + 3 Nicotinamide adenine dinucleotide phosphate - reduced + O2 O2
